Pathway figure: Nicorandil attenuates high glucose-induced insulin resistance by suppressing oxidative stress-mediated ER stress PERK signaling pathway
Paper: Nicorandil attenuates high glucose-induced insulin resistance by suppressing oxidative stress-mediated ER stress PERK signaling pathway. Zhongwei Liu, et al. BMJ Open Diabetes Res Care. 2021;9(1):e001884. PMC8070885, F5

Caption: Schematic diagram demonstrating speculated mechanisms of nicorandil’s activity on high glucose-induced insulin resistance. Under pathological condition of hyperglycemia, glucose is uptaken into skeletal muscle cells. Part of glucose was stored as glycogen. Redundant glucose experiences mitochondrial oxidation by nicotinamide adenine dinucleotide phosphate oxidases (NOX) and produces reactive oxygen species (ROS), which further mediates endoplasmic reticulum (ER) stress. As a sensor protein localized on ER membrane, protein kinase RNA-like endoplasmic reticulum kinase (PERK) is activated by self-phosphorylation up on ER stress. Phosphorylated PERK further phosphorylates EIF2α, which trigger transcription of ATF4. As a result, TRB3 expression is upregulated which is capable of inhibiting Akt phosphorylation. Akt phosphorylates its substrate AS160, which facilitates glucose transporter (GLUT)4 translocation to plasma membrane where glucose uptake takes place. Thus, the circumstance of hyperglycemia would abate the capability of glucose uptake in skeletal muscle cells, resulting in insulin resistance. Nicorandil was potent of reducing cytoplasmic free calcium by dual mechanisms. Nicorandil opens ATP-sensitive potassium (KATP) channel, causing membrane hyperpolarizaiton, resulting in deactivation of VOC. Moreover, nicorandil facilities NO formation and thus decrease cytoplasmic free calcium via cGMP pathway. Decreased cytoplasmic free calcium would cause reduction of protein kinase C (PKC)/NOX activities, leading to alleviated ROS-mediated ER stress. Consequently, via PERK pathway described above, nocorandil mitigates hyperglycemia-induced insulin resistance in skeletal muscles. cGMP, cyclic guanosine monophosphate; NO, nitric oxide; VOC, voltage-operated channels.
